Reaction: a-Ketoglutaric acid disodium salt hydrate [side 1] = a-Ketoglutaric acid disodium salt hydrate [side 2]
Mass and charge balanced. Transport between compartments.
Compounds:
- a-Ketoglutaric acid disodium salt hydrate (MNXM490921; seedM:cpd30700)

The same reaction in each source database:
- ModelSEED: a-Ketoglutaric acid disodium salt hydrate [inside] = a-Ketoglutaric acid disodium salt hydrate [outside]

Names: TrnRxn_cpd30700

Source identifiers: ModelSEED rxn39232
MetaNetX MNXR182835
